# Cobalamin - Desulfovibrionales

Organism: Desulfovibrionales
Source: RegPrecise 3
Regulator type: RNA regulatory element
Genomes: Desulfovibrio desulfuricans G20 (8 genes); Desulfovibrio vulgaris Hildenborough (8 genes); Desulfovibrio vulgaris str. Miyazaki F (7 genes); Desulfovibrio piger ATCC 29098 (7 genes); Desulfohalobium retbaense DSM 5692 (2 genes); Desulfovibrio desulfuricans subsp. desulfuricans str. ATCC 27774 (6 genes); Desulfomicrobium baculatum DSM 4028 (12 genes); Desulfovibrio salexigens DSM 2638 (10 genes); Desulfovibrio magneticus RS-1 (7 genes)

Regulated gene orthologs, most conserved first:
- btuF (Vitamin B12 ABC transporter, B12-binding component BtuF): 9 of 9 genomes (Dde_3106, DVU0647, DvMF_1499, DESPIG_00416, Dret_0029, Ddes_0798, Dbac_1713, Desal_2304, DMR_15500)
- btuC (Vitamin B12 ABC transporter, permease component BtuC): 8 of 9 genomes (Dde_3104, DVU0649, DvMF_1497, DESPIG_00414, Ddes_0796, Dbac_1711, Desal_2306, DMR_15520)
- btuD (Vitamin B12 ABC transporter, ATPase component BtuD): 8 of 9 genomes (Dde_3105, DVU0648, DvMF_1498, DESPIG_00415, Ddes_0797, Dbac_1712, Desal_2305, DMR_15510)
- cbiL (Cobalt-precorrin-2 C20-methyltransferase (EC 2.1.1.130)): 7 of 9 genomes (Dde_3107, DVU0646, DvMF_1500, Ddes_0799, Dbac_1714, Desal_2303, DMR_15490)
- nrdD (Ribonucleotide reductase of class III (anaerobic), large subunit (EC 1.17.4.2)): 7 of 9 genomes (Dde_3016, DVU2947, DvMF_1473, DESPIG_00246, Dbac_3397, Desal_3514, DMR_44320)
- cbiK (Sirohydrochlorin cobaltochelatase CbiK (EC 4.99.1.3)): 6 of 9 genomes (Dde_3103, DVU0650, DvMF_1496, Dbac_1710, Desal_2307, DMR_15530)
- metE (5-methyltetrahydropteroyltriglutamate--homocysteine methyltransferase (EC 2.1.1.14)): 3 of 9 genomes (Dde_2328, DVU3371, Desal_0813)
- nrdG (Ribonucleotide reductase of class III (anaerobic), activating protein (EC 1.97.1.4)): 3 of 9 genomes (DESPIG_00248, Dbac_3396, DMR_44330)
- cbiK2 (Sirohydrochlorin cobaltochelatase CbiK (EC 4.99.1.3)): 2 of 9 genomes (DESPIG_01756, Ddes_2334)
- btuB (Outer membrane vitamin B12 receptor BtuB): 1 of 9 genomes (Dret_0028)
- cbiA (Cobyrinic acid A,C-diamide synthase): 1 of 9 genomes (Dbac_1715)
- cbiD (Cobalt-precorrin-6 synthase, anaerobic): 1 of 9 genomes (Dbac_1716)
- cbiET (Cobalt-precorrin-6y C5-methyltransferase (EC 2.1.1.-) / Cobalt-precorrin-6y C15-methyltransferase [decarboxylating] (EC 2.1.1.-)): 1 of 9 genomes (Dbac_1717)
- cbiG (Cobalamin biosynthesis protein CbiG): 1 of 9 genomes (Dbac_1718)
- cbiH (Cobalt-precorrin-3b C17-methyltransferase): 1 of 9 genomes (Dbac_1719)
- nrdA (Ribonucleotide reductase of class Ia (aerobic), alpha subunit (EC 1.17.4.1)): 1 of 9 genomes (Desal_0826)
- metF (5,10-methylenetetrahydrofolate reductase (EC 1.5.1.20)): 1 of 9 genomes (Desal_0814)

Biological process: Cobalamin biosynthesis
Effector: Adenosylcobalamin
Regulator family: RF00174
